Organisms with evidence: Mycobacterium tuberculosis H37Rv, Staphylococcus aureus, Escherichia coli str. K-12 substr. MG1655, Staphylococcus haemolyticus, Thermotoga maritima, Enterococcus faecium, Lactococcus lactis subsp. lactis
Source: MetaCyc
The source copy stores no step order; order and directions below are inferred from shared metabolites.

Reaction steps:
1. UDP-N-acetyl-α-D-glucosamine + phosphoenolpyruvate => UDP-N-acetyl-α-D-glucosamine-enolpyruvate + phosphate (EC 2.5.1.7)
   enzyme: UDP-N-acetylglucosamine enolpyruvyl transferase [Mycobacterium tuberculosis], encoded by murA (Rv1315)
   enzyme: UDP-N-acetylglucosamine 1-carboxyvinyltransferase [Staphylococcus aureus], encoded by murZ (SA1926), murA (SA1902); inhibited by fosfomycin
   enzyme: UDP-N-acetylglucosamine 1-carboxyvinyltransferase [Escherichia coli], encoded by murA (b3189); inhibited by fosfomycin (irreversible), bromoacetate (irreversible), UDP-N-acetyl-α-D-muramate (competitive), UDP-N-acetyl-α-D-glucosamine 3'-phosphate; located in cytosol
2. H+ + NADPH + UDP-N-acetyl-α-D-glucosamine-enolpyruvate => NADP+ + UDP-N-acetyl-α-D-muramate (EC 1.3.1.98)
   enzyme: UDP-N-acetylenolpyruvoylglucosamine reductase [Escherichia coli], encoded by murB (b3972); cofactors: FAD; activated by K+, ammonium; located in cytosol
   enzyme: UDP-N-acetylenolpyruvoylglucosamine reductase [Staphylococcus aureus], encoded by murB (P61431); cofactors: FAD; located in cytosol
   enzyme: UDP-N-acetylenolpyruvylglucosamine reductase [Mycobacterium tuberculosis], encoded by murB (B5AFK3)
3. L-alanine + UDP-N-acetyl-α-D-muramate + ATP => H+ + UDP-N-acetyl-α-D-muramoyl-L-alanine + phosphate + ADP (EC 6.3.2.8)
   enzyme: UDP-N-acetylmuramoyl--L-alanine ligase [Staphylococcus aureus], encoded by murC (O31211)
   enzyme: UDP-N-acetylmuramate--L-alanine ligase [Mycobacterium tuberculosis], encoded by murC (Rv2152c)
   enzyme: UDP-N-acetylmuramate—L-alanine ligase [Escherichia coli], encoded by murC (b0091); cofactors: Mn2+, Mg2+; inhibited by 3-chloro-L-alanine, β-fluoro-L-alanine, 3-nitrilo-L-alanine; located in cytosol
4. L-glutamate <=> D-glutamate (EC 5.1.1.3)
   enzyme: glutamate racemase [Staphylococcus haemolyticus], encoded by murI (P52974)
   enzyme: glutamate racemase [Mycobacterium tuberculosis], encoded by murI (Rv1338); inhibited by 3-chloro-D-alanine
   enzyme: glutamate racemase [Escherichia coli], encoded by murI (b3967); activated by UDP-N-acetyl-α-D-muramoyl-L-alanine
5. UDP-N-acetyl-α-D-muramoyl-L-alanine + D-glutamate + ATP => UDP-N-acetyl-α-D-muramoyl-L-alanyl-D-glutamate + phosphate + ADP + H+ (EC 6.3.2.9)
   enzyme: UDP-N-acetylmuramoylalanine--D-glutamate ligase [Staphylococcus aureus], encoded by murD (P0A091); activated by Mg2+ (allosteric), Co2+ (allosteric), Mn2+ (allosteric); located in cytosol
   enzyme: UDP-N-acetylmuramoyl-L-alanine—D-glutamate ligase [Escherichia coli], encoded by murD (b0088); cofactors: K+, Mg2+; inhibited by UDP-N-acetyl-α-D-muramoyl-L-alanyl-D-glutamate, dihydrouridine-diphosphate-N-acetylmuramoyl-L-alanyl-D-glutamate, phosphate; located in cytosol
   enzyme: UDP-N-acetylmuramoylalanine--D-glutamate ligase [Mycobacterium tuberculosis], encoded by murD (Rv2155c)
   follows step 3
6. UDP-N-acetyl-α-D-muramoyl-L-alanyl-D-glutamate + L-lysine + ATP => H+ + phosphate + UDP-N-acetyl-α-D-muramoyl-L-alanyl-γ-D-glutamyl-L-lysine + ADP (EC 6.3.2.7)
   enzyme: UDP-N-acetylmuramoyl-L-alanyl-D-glutamate--L-lysine ligase [Thermotoga maritima], encoded by murE (TM_0237)
   enzyme: UDP-N-acetylmuramoyl-L-alanyl-D-glutamate--lysine ligase [Staphylococcus aureus], encoded by murE (SACOL1023); located in cytosol
7. UDP-N-acetyl-α-D-muramoyl-L-alanyl-γ-D-glutamyl-L-lysine + D-alanyl-D-alanine + ATP => H+ + UDP-N-acetyl-α-D-muramoyl-L-alanyl-γ-D-glutamyl-L-lysyl-D-alanyl-D-alanine + phosphate + ADP (EC 6.3.2.10)
   enzyme: UDP-N-acetylmuramoyl-tripeptide--D-alanyl-D-alanine ligase [Staphylococcus aureus], encoded by murF (SAOUHSC_02317); located in cytosol
   follows step 16
8. UDP-N-acetyl-α-D-muramoyl-L-alanyl-γ-D-glutamyl-L-lysyl-D-alanyl-D-alanine + di-trans,octa-cis-undecaprenyl phosphate <=> undecaprenyl-diphospho-N-acetylmuramoyl-L-alanyl-γ-D-glutamyl-L-lysyl- D-alanyl-D-alanine + UMP (EC 2.7.8.13)
   enzyme: UDP-N-acetylmuramoyl-L-alanyl-D-glutamyl-meso-2,6-diaminopimelyl-D-alanyl-D-alanine:di-trans,poly-cis-undecaprenyl phosphate phospho-N-acetylmuramoyl-pentapeptide-transferase [Staphylococcus aureus], encoded by mraY (P0C1R8); inhibited by a tunicamycin; located in plasma membrane (sensu Gram-positive Bacteria)
9. undecaprenyl-diphospho-N-acetylmuramoyl-L-alanyl-γ-D-glutamyl-L-lysyl- D-alanyl-D-alanine + UDP-N-acetyl-α-D-glucosamine => H+ + ditrans,octacis-undecaprenyldiphospho-N-acetyl-(N-acetyl-β-D-glucosaminyl)muramoyl-L-alanyl-γ-D-glutamyl-L-lysyl-D-alanyl-D-alanine + UDP (EC 2.4.1.227)
   enzyme: UDP-N-acetylglucosamine--N-acetylmuramyl-(pentapeptide) pyrophosphoryl-undecaprenol N-acetylglucosamine transferase [Staphylococcus aureus], encoded by murG (SACOL1453); located in plasma membrane (sensu Gram-positive Bacteria)
10. L-glutamine + ditrans,octacis-undecaprenyldiphospho-N-acetyl-(N-acetyl-β-D-glucosaminyl)muramoyl-L-alanyl-γ-D-glutamyl-L-lysyl-D-alanyl-D-alanine + ATP + H2O => L-glutamate + ditrans,octacis-undecaprenyldiphospho-N-acetyl-(N-acetylglucosaminyl)muramoyl-L-alanyl-γ-D-isoglutaminyl-L-lysyl-D-alanyl-D-alanine + ADP + phosphate + H+ (EC 6.3.5.13)
   enzyme: L-glutamate—lipid II transaminase [Staphylococcus aureus], encoded by gatD (Q2FX00) + murT (Q2FWZ9)
11. ditrans,octacis-undecaprenyldiphospho-N-acetyl-(N-acetylglucosaminyl)muramoyl-L-alanyl-γ-D-isoglutaminyl-L-lysyl-D-alanyl-D-alanine + D-aspartate + ATP => H+ + ditrans,octacis-undecaprenyldiphospho-N-acetyl-(N-acetylglucosaminyl)muramoyl-L-alanyl-γ-D-isoglutaminyl-N-(β-D-asparatyl)-L-lysyl-D-alanyl-D-alanine + ADP + phosphate (EC 6.3.1.12)
   enzyme: undecaprenyl-pyrophosphoryl-MurNAc-(pentapeptide)-N-acetylglucosamine:D-aspartate ligase [Enterococcus faecium], encoded by aslA (Q3XW69)
12. ditrans,octacis-undecaprenyldiphospho-N-acetyl-(N-acetylglucosaminyl)muramoyl-L-alanyl-γ-D-isoglutaminyl-N-(β-D-asparatyl)-L-lysyl-D-alanyl-D-alanine + ammonium + ATP => H+ + ditrans,octacis-undecaprenyldiphospho-N-acetyl-(N-acetylglucosaminyl)muramoyl-L-alanyl-γ-D-isoglutaminyl-N-(β-D-asparaginyl)-L-lysyl-D-alanyl-D-alanine + AMP + diphosphate (EC 6.3.1.-)
   enzyme: asparagine synthase [Lactococcus lactis], encoded by asnH (Q9CDJ2)
13. ditrans,octacis-undecaprenyldiphospho-N-acetyl-(N-acetylglucosaminyl)muramoyl-L-alanyl-γ-D-isoglutaminyl-N-(β-D-asparaginyl)-L-lysyl-D-alanyl-D-alanine + H+ [out] => ditrans,octacis-undecaprenyldiphospho-N-acetyl-(N-acetylglucosaminyl)muramoyl-L-alanyl-γ-D-isoglutaminyl-N-(β-D-asparaginyl)-L-lysyl-D-alanyl-D-alanine [out] + H+
   enzyme: lipid II flippase (L. lactis), gene not recorded
14. ditrans,octacis-undecaprenyldiphospho-N-acetyl-(N-acetylglucosaminyl)muramoyl-L-alanyl-γ-D-isoglutaminyl-N-(β-D-asparaginyl)-L-lysyl-D-alanyl-D-alanine + a nascent peptidoglycan (E. faeciums) => a nascent peptidoglycan (E. faeciums) + di-trans,octa-cis-undecaprenyl diphosphate + H+ (EC 2.4.1.129)
   no enzyme is linked to this step in the database
   follows step 12
15. a nascent peptidoglycan (E. faeciums) + a peptidoglycan internal segment (E. faecium, tetrapeptide) + H+ => a peptidoglycan tetramer with a D,D cross-link (Enterococcus faecium) + D-alanine (EC 3.4.16.4)
   enzyme: peptidoglycan D,D transpeptidase [Enterococcus faecium], encoded by pbp5 (Q93T65)
16. 2 D-alanine + ATP => H+ + D-alanyl-D-alanine + phosphate + ADP (EC 6.3.2.4)
   enzyme: D-alanine—D-alanine ligase [Escherichia coli], encoded by ddlB (b0092); inhibited by D-cycloserine (competitive), D-cycloserine phosphate, an aminoalkylphosphinate, D-alanyl-D-alanine (noncompetitive); located in cytosol
   enzyme: D-alanine:D-alanine ligase [Staphylococcus aureus], encoded by ddl (SACOL2074); inhibited by D-cycloserine (competitive)
   enzyme: D-alanine--D-alanine ligase [Mycobacterium tuberculosis], encoded by ddl (Rv2981c); activated by K+; inhibited by D-cycloserine (competitive)
   enzyme: D-alanine—D-alanine ligase [Escherichia coli], encoded by ddlA (b0381); inhibited by D-cycloserine (competitive), D-alanyl-D-alanine (noncompetitive), an aminoalkylphosphinate; located in cytosol
17. 2 ditrans,octacis-undecaprenyldiphospho-N-acetyl-(N-acetylglucosaminyl)muramoyl-L-alanyl-γ-D-isoglutaminyl-N-(β-D-asparaginyl)-L-lysyl-D-alanyl-D-alanine => H+ + a peptidoglycan dimer (E. faeciums) + di-trans,octa-cis-undecaprenyl diphosphate (EC 2.4.1.129)
   no enzyme is linked to this step in the database
   follows step 12, 13

Genes (18): murA, murZ, murB, murC, murI, murD, murE, murF, mraY, murG, gatD, murT, aslA, asnH, pbp5, ddlB, ddl, ddlA

Pathway name: peptidoglycan biosynthesis IV (Enterococcus faecium)

Identifier: PWY-6471
Pathway class: Antibiotic Resistance; Peptidoglycan Biosynthesis
Sub-pathways: peptidoglycan cross-bridge biosynthesis II (E. faecium); UDP-N-acetylmuramoyl-pentapeptide biosynthesis II (lysine-containing)
Linked pathways: UDP-N-acetyl-α-D-glucosamine -> UDP-N-acetyl-D-glucosamine biosynthesis I; L-glutamate -> ammonia assimilation cycle III
Expected taxonomic range: Lactobacillales
Key reactions: asparagine synthase; undecaprenyl-pyrophosphoryl-MurNAc-(pentapeptide)-N-acetylglucosamine:D-aspartate ligase; glutamate racemase; UDP-N-acetylmuramoyl-L-alanyl-D-glutamate--lysine ligase
